C1qtnf3: innate immunity interactions
Curated in InnateDB. Organism: Mus musculus.

C1qtnf3 interacts with Tal1 (physical association; C1qtnf3 dna). chromatin immunoprecipitation assay, hematopoietic progenitor cell, hematopoietic cell line, PMID 19346495